# 2AG (made or released through DAGLB)
Organism: Homo sapiens

Receptors in cell-cell communication lists:
CNR1 (Cannabinoid receptor 1): listed by CellChatDB v2; 2-AG signalling; non-protein signaling; PMID 15115777
CNR2 (Cannabinoid receptor 2): listed by CellChatDB v2; 2-AG signalling; non-protein signaling; PMID 15115778
GPR55 (G protein-coupled receptor 55): listed by CellChatDB v2; 2-AG signalling; non-protein signaling; PMID 20298715